Possible Homo sapiens genes, matched automatically to the figure's text: LYST, SUMF1, GNPTAB, CTNS, NPC1, NPC2, SCARB2, GAA, LAMP2

Caption: Main cellular pathways in LSDs. Genetic mutations in distinct molecular components of the lysosomal system lead to four mechanistic classes of dysfunction: (1) enzymatic hydrolytic defects, where loss of specific hydrolases causes substrate accumulation; (2) transporter-related defects, impairing metabolite exchange and leading to osmotic and lipid imbalances; (3) niogenesis and signaling defects, involving mis-sorting or defective maturation of lysosomes; and (4) cross-organelle interaction defects, in which lysosomal stress disrupts communication with mitochondria, ER and the autophagy machinery. Created with BioRender.com (https://www.biorender.com, accessed on 10 November 2025)
Paper: Mapping Lysosomal Storage Disorders with Neurological Features by Cellular Pathways: Towards Precision Medicine. Anna Makridou, et al. Curr Issues Mol Biol. 2025 Dec;47(12). PMC12731386, F2
Pathway figure: Main cellular pathways in LSDs
